RHEA:65036: 1-hexadecanoyl-2-(9Z,12Z-octadecadienoyl)-sn-glycero-3-phosphocholine + 1-(9Z-octadecenoyl)-sn-glycero-3-phosphate = 1-(9Z)-octadecenoyl-2-(9Z,12Z)-octadecadienoyl-sn-glycero-3-phosphate + 1-hexadecanoyl-sn-glycero-3-phosphocholine

Participants:
- 1-hexadecanoyl-2-(9Z,12Z-octadecadienoyl)-sn-glycero-3-phosphocholine: CHEBI:73002; formula C42H80NO8P, charge 0; SMILES CCCCC/C=C\C/C=C\CCCCCCCC(=O)O[C@H](COC(=O)CCCCCCCCCCCCCCC)COP(=O)([O-])OCC[N+](C)(C)C
- 1-(9Z-octadecenoyl)-sn-glycero-3-phosphate [1-oleoyl-sn-glycero-3-phosphate(2−)]: CHEBI:74544; formula C21H39O7P, charge -2; SMILES CCCCCCCC/C=C\CCCCCCCC(=O)OC[C@@H](O)COP(=O)([O-])[O-]
- 1-(9Z)-octadecenoyl-2-(9Z,12Z)-octadecadienoyl-sn-glycero-3-phosphate [1-oleoyl-2-linoleoyl-sn-glycero-3-phosphate(2−)]: CHEBI:74563; formula C39H69O8P, charge -2; SMILES CCCCC/C=C\C/C=C\CCCCCCCC(=O)O[C@H](COC(=O)CCCCCCC/C=C\CCCCCCCC)COP(=O)([O-])[O-]
- 1-hexadecanoyl-sn-glycero-3-phosphocholine: CHEBI:72998; formula C24H50NO7P, charge 0; SMILES CCCCCCCCCCCCCCCC(=O)OC[C@@H](O)COP(=O)([O-])OCC[N+](C)(C)C
Reaction SMILES (left to right): CCCCC/C=C\C/C=C\CCCCCCCC(=O)O[C@H](COC(=O)CCCCCCCCCCCCCCC)COP(=O)([O-])OCC[N+](C)(C)C.CCCCCCCC/C=C\CCCCCCCC(=O)OC[C@@H](O)COP(=O)([O-])[O-]>>CCCCC/C=C\C/C=C\CCCCCCCC(=O)O[C@H](COC(=O)CCCCCCC/C=C\CCCCCCCC)COP(=O)([O-])[O-].CCCCCCCCCCCCCCCC(=O)OC[C@@H](O)COP(=O)([O-])OCC[N+](C)(C)C
Status: approved, chemically balanced.
Specific form of: a 1,2-diacyl-sn-glycero-3-phosphate + a 1-acyl-sn-glycero-3-phosphocholine = a 1-acyl-sn-glycero-3-phosphate + a 1,2-diacyl-sn-glycero-3-phosphocholine (RHEA:67672)

Enzymes curated in Swiss-Prot (1 proteins, 1 organisms):
- Drosophila melanogaster (Fruit fly): Taz, Tafazzin (Q9V6G5; physiological direction left-to-right and right-to-left; experimental; PMID:17082194)

Literature: PMID:17082194
